Caption: Synthetic pathway of the bio‐hybrid method The biosynthetic pathway is enclosed in a green box, while the chemical synthesis route is highlighted in an orange box
Paper: A century of vitamin E research: The innovative journey from basic biology to synthetic bio‐manufacturing. Ruiqi Zhang, et al. J Integr Plant Biol. 2026 Mar 22;68(4). PMC13084219, F7
Pathway figure: Century of vitamin E research: The innovative journey from basic biology to synthetic bio‐manufacturing
